Pathway figure: Non-coding RNA biomarkers in pancreatic ductal adenocarcinoma
Paper: Non-coding RNA biomarkers in pancreatic ductal adenocarcinoma. Geeta G. Sharma, et al. Semin Cancer Biol. ;75:153-168. PMC8035348, F3
Automatic matches of the figure's words to Homo sapiens gene names (unchecked): RREB1, PDK1, EZH2, DNMT1, PTEN, PDCD4, MUC13, SOCS1, APC, CTNNB1, GSK3B

Caption: Mechanistic role of the miRNAs in PDAC: miRNAs can act both as tumor suppressors and oncogenes by regulating different key downstream gene targets that mediate cellular growth signaling pathways. For example, miR-217 which is often found downregulated in PDAC, acts as a tumor suppressor and targets KRAS oncogene which endows proliferation, survival and invasion properties onto cancer cells through the activation of several downstream effector pathways such as the PI3K/AKT and the RAF/ERK pathway. On the other hand, miR-21, which is usually found upregulated in PDAC, targets the tumor suppressor genes PTEN and PDCD4. miR-21 mediated inhibition of PTEN leads into activated downstream signaling of PI3K/AKT pathway. PDCD4, a tumor suppressor gene involved in apoptosis, invasion is inhibited by miR-21 and is potentially involved in PI3K/AKT signaling pathway. miRNAs can also induce transcriptional repression or activation by modulating chromatin structure through the targeting of epigenetic regulatory genes. For example, miR-342-3p can act as a tumor suppressor by inhibiting cancer cell proliferation and invasion through targeting DNMT1.
